yeast-GEM: Transport [vm, ce]
Organism: Saccharomyces cerevisiae S288C
8 reactions.

- 1-phosphatidyl-1D-myo-inositol 3,5-bisphosphate (1-16:0, 2-16:1) [vacuolar membrane] ⇌ 1-phosphatidyl-1D-myo-inositol 3,5-bisphosphate (1-16:0, 2-16:1) [cell envelope]. 1-phosphatidyl-1D-myo-inositol 3,5-bisphosphate (1-16:0, 2-16:1) transport, vacuolar membrane-cell envelope, no gene assigned.
- 1-phosphatidyl-1D-myo-inositol 3,5-bisphosphate (1-16:1, 2-16:1) [vacuolar membrane] ⇌ 1-phosphatidyl-1D-myo-inositol 3,5-bisphosphate (1-16:1, 2-16:1) [cell envelope]. 1-phosphatidyl-1D-myo-inositol 3,5-bisphosphate (1-16:1, 2-16:1) transport, vacuolar membrane-cell envelope, no gene assigned.
- 1-phosphatidyl-1D-myo-inositol 3,5-bisphosphate (1-18:0, 2-16:1) [vacuolar membrane] ⇌ 1-phosphatidyl-1D-myo-inositol 3,5-bisphosphate (1-18:0, 2-16:1) [cell envelope]. 1-phosphatidyl-1D-myo-inositol 3,5-bisphosphate (1-18:0, 2-16:1) transport, vacuolar membrane-cell envelope, no gene assigned.
- 1-phosphatidyl-1D-myo-inositol 3,5-bisphosphate (1-18:1, 2-16:1) [vacuolar membrane] ⇌ 1-phosphatidyl-1D-myo-inositol 3,5-bisphosphate (1-18:1, 2-16:1) [cell envelope]. 1-phosphatidyl-1D-myo-inositol 3,5-bisphosphate (1-18:1, 2-16:1) transport, vacuolar membrane-cell envelope, no gene assigned.
- 1-phosphatidyl-1D-myo-inositol 3,5-bisphosphate (1-16:0, 2-18:1) [vacuolar membrane] ⇌ 1-phosphatidyl-1D-myo-inositol 3,5-bisphosphate (1-16:0, 2-18:1) [cell envelope]. 1-phosphatidyl-1D-myo-inositol 3,5-bisphosphate (1-16:0, 2-18:1) transport, vacuolar membrane-cell envelope, no gene assigned.
- 1-phosphatidyl-1D-myo-inositol 3,5-bisphosphate (1-16:1, 2-18:1) [vacuolar membrane] ⇌ 1-phosphatidyl-1D-myo-inositol 3,5-bisphosphate (1-16:1, 2-18:1) [cell envelope]. 1-phosphatidyl-1D-myo-inositol 3,5-bisphosphate (1-16:1, 2-18:1) transport, vacuolar membrane-cell envelope, no gene assigned.
- 1-phosphatidyl-1D-myo-inositol 3,5-bisphosphate (1-18:0, 2-18:1) [vacuolar membrane] ⇌ 1-phosphatidyl-1D-myo-inositol 3,5-bisphosphate (1-18:0, 2-18:1) [cell envelope]. 1-phosphatidyl-1D-myo-inositol 3,5-bisphosphate (1-18:0, 2-18:1) transport, vacuolar membrane-cell envelope, no gene assigned.
- 1-phosphatidyl-1D-myo-inositol 3,5-bisphosphate (1-18:1, 2-18:1) [vacuolar membrane] ⇌ 1-phosphatidyl-1D-myo-inositol 3,5-bisphosphate (1-18:1, 2-18:1) [cell envelope]. 1-phosphatidyl-1D-myo-inositol 3,5-bisphosphate (1-18:1, 2-18:1) transport, vacuolar membrane-cell envelope, no gene assigned.